Dendritic cell signalling (part 4 of 4)
published molecular map. Organism: Homo sapiens.

- Peptidoglycan => TLR2 [Cytoplasm]
- IFNG => IFNGR1-IFNGR2 complex (IFNGR1 {active}:IFNGR2 {active}) [Cytoplasm] (Kotenko SV, Izotova LS, Pollack BP, Mariano TM, Donnelly RJ, Muthukumaran G, Cook JR, Garotta G, Silvennoinen O, Ihle JN, et al. Interaction between the components of the interferon gamma receptor complex. J Biol Chem. 1995 Sep 8;270(36):20915-21.; PMID 7673114)
- VIRUS => dsRNA [Cytoplasm]
- RIG-I [Cytoplasm] => RIG-I [Cytoplasm] (inhibited by LGP2 [Cytoplasm], DUBA [Cytoplasm]; catalysed by dsRNA [Cytoplasm]; possibly inhibited by A20 [Cytoplasm]; . Rothenfusser S, Goutagny N, DiPerna G, Gong M, Monks BG, Schoenemeyer A, Yamamoto M, Akira S, Fitzgerald KA. The RNA helicase Lgp2 inhibits TLR-independent sensing of viral replication by retinoic acid-inducible gene-I.J Immunol. 2005 Oct 15;175(8):5260-8. Seth, R. B., Sun, L., Ea, C. K. & Chen, Z. J. Identification and characterization of MAVS, a mitochondrial antiviral signaling protein that activates NF-kappaB and IRF 3. Cell 122, 669-82 (2005). Kawai, T. et al. IPS-1, an adaptor triggering RIG-I- and Mda5-mediated type I interferon induction. Nat Immunol 6, 981-8 (2005). .Kato H, Takeuchi O, Akira S.Cell type specific involvement of RIG-I in antiviral responses. Nippon Rinsho 2006 Jul;64(7):1244-7. :Lin R, Yang L, Nakhaei P, Sun Q, Sharif-Askari E, Julkunen I, Hiscott J.Negative regulation of the retinoic acid-inducible gene I-induced antiviral state by the ubiquitin-editing protein A20.J Biol Chem. 2006 Jan 27;281(4):2095-103. Epub 2005 Nov 23. Kayagaki N, Phung Q, Chan S, Chaudhari R, Quan C, O'Rourke KM, Eby M, Pietras E, Cheng G, Bazan JF, Zhang Z, Arnott D, Dixit VM.DUBA: a deubiquitinase that regulates type I interferon production. Science. 2007 Dec 7;318(5856):1628-32. Epub 2007 Nov 8.; PMID 16210631, 16125763, 16127453, 16838639, 16306043, 17991829)
- MDA-5 [Cytoplasm] => MDA-5 [Cytoplasm] (catalysed by dsRNA [Cytoplasm]; IPS-1 /MAV associated with the CARD region of RIG-I or MDA5 through its own CARD. Seth, R. B., Sun, L. & Chen, Z. J. Antiviral innate immunity pathways. Cell Res 16, 141-7 (2006). Kawai, T. et al. IPS-1, an adaptor triggering RIG-I- and Mda5-mediated type I interferon induction. Nat Immunol 6, 981-8 (2005). Seth, R. B., Sun, L., Ea, C. K. & Chen, Z. J. Identification and characterization of MAVS, a mitochondrial antiviral signaling protein that activates NF-kappaB and IRF 3. Cell 122, 669-82 (2005).; PMID 16474426, 16127453, 16125763)
- dsRNA [Cytoplasm] => TRIF:TLR3 {phosphorylated} [Endosome]
- dsRNA [Cytoplasm] => TLR3 [Endosome] (TLR3 is phophorylated at two specific tyrosine residues at the c terminal. Sarkar, S. N. et al. Novel roles of TLR3 tyrosine phosphorylation and PI3 kinase in double-stranded RNA signaling. Nat Struct Mol Biol 11, 1060-7 (2004).; PMID 15502848)
- dsRNA [Cytoplasm] => TRIF:TAB1:TLR3 {phosphorylated, active} [Endosome] (TLR3 is phophorylated at two specific tyrosine residues at the c terminal.TAK1-TAB1-TAB2 is a preformed complex, which is recruited by TRAF6 to TLR3-TRIF complex on the membrane. References: . Oshiumi H, Matsumoto M, Funami K, Akazawa T, Seya T.TICAM-1, an adaptor molecule that participates in Toll-like receptor 3-mediated interferon-beta induction.Nat Immunol. 2003 Feb;4(2):161-7. Epub 2003 Jan 21. Yamamoto, M. et al. Role of adaptor TRIF in the MyD88-independent toll-like receptor signaling pathway. Science 301, 640-3 (2003). Jiang, Z., Mak, T. W., Sen, G. & Li, X. Toll-like receptor 3-mediated activation of NF-kappaB and IRF3 diverges at Toll-IL-1 receptor domain-containing adapter inducing IFN-beta. Proc Natl Acad Sci U S A 101, 3533-8 (2004). Jiang, Z. et al. Poly(I-C)-induced Toll-like receptor 3 (TLR3)-mediated activation of NFkappa B and MAP kinase is through an interleukin-1 receptor-associated kinase (IRAK)-independent pathway employing the signaling components TLR3-TRAF6-TAK1-TAB2-PKR. J Biol Chem 278, 16713-9 (2003).; PMID 12539043, 12855817, 14982987, 12609980)
- RIG-I [Cytoplasm] + MAVs [Mitochondria] + TRAF3 [Cytoplasm] => RIGI-MAV-TRAF3 complex (RIG-I {ubiquitinated, active}:TRAF3) [Mitochondria] (association; inhibited by NLRX1 [Mitochondria], Triad3A [Cytoplasm]; Chris B. Moore, Daniel T. Bergstralh, Joseph A. Duncan, Yu Lei, Thomas E. Morrison, Albert G. Zimmermann, Mary A. Accavitti-Loper, Victoria J. Madden, Lijun Sun, Zhengmao Ye, John D. Lich, Mark T. Heise, Zhijian Chen & Jenny P-Y. Ting. NLRX1 is a regulator of mitochondrial antiviral immunity. Nature 451, 573-577 (31 January 2008) Seth, R. B., Sun, L. & Chen, Z. J. Antiviral innate immunity pathways. Cell Res 16, 141-7 (2006). Kawai, T. et al. IPS-1, an adaptor triggering RIG-I- and Mda5-mediated type I interferon induction. Nat Immunol 6, 981-8 (2005). Seth, R. B., Sun, L., Ea, C. K. & Chen, Z. J. Identification and characterization of MAVS, a mitochondrial antiviral signaling protein that activates NF-kappaB and IRF 3. Cell 122, 669-82 (2005). Xu, L.-G.; Wang, Y.-Y.; Han, K.-J.; Li, L.-Y.; Zhai, Z.; Shu, H.-B.VISA is an adapter protein required for virus-triggered IFN-beta signaling. Molec. Cell 19: 727-740, 2005. Kumar H, Kawai T, Kato H, Sato S, Takahashi K, Coban C, Yamamoto M, Uematsu S, Ishii KJ, Takeuchi O, Akira S. Essential role of IPS-1 in innate immune responses against RNA viruses.J Exp Med. 2006 Jul 10;203(7):1795-803. Epub 2006 Jun 19. Yoneyama, M. et al. The RNA helicase RIG-I has an essential function in double-stranded RNA-induced innate antiviral responses. Nature Immunol. 5, 730–737 (2004) Nakhaei P, Mesplede T, Solis M, Sun Q, Zhao T, Yang L, Chuang TH, Ware CF, Lin R, Hiscott J.The E3 ubiquitin ligase Triad3A negatively regulates the RIG-I/MAVS signaling pathway by targeting TRAF3 for degradation.PLoS Pathog. 2009 Nov;5(11):e1000650. Epub 2009 Nov 6.; PMID 18200010, 16474426, 16127453, 16125763, 16153868, 16785313, 15208624, 19893624)
- RIG-I [Cytoplasm] => RIG-I {ubiquitinated} [Cytoplasm] (catalysed by TRIM25 [Cytoplasm]; Gack MU, Shin YC, Joo CH, Urano T, Liang C, Sun L, Takeuchi O, Akira S, Chen Z, Inoue S, Jung JU.TRIM25 RING-finger E3 ubiquitin ligase is essential for RIG-I-mediated antiviral activity Nature. 2007 Apr 19;446(7138):916-920; PMID 17392790)
- MDA-5 [Cytoplasm] + MAVs [Mitochondria] => MDA5-MAV COMPLEX (MDA-5 {active}:MAVs) [Mitochondria] (association; IPS-1 /MAV associated with the CARD region of RIG-I or MDA5 through its own CARD. Seth, R. B., Sun, L. & Chen, Z. J. Antiviral innate immunity pathways. Cell Res 16, 141-7 (2006). Kawai, T. et al. IPS-1, an adaptor triggering RIG-I- and Mda5-mediated type I interferon induction. Nat Immunol 6, 981-8 (2005). Seth, R. B., Sun, L., Ea, C. K. & Chen, Z. J. Identification and characterization of MAVS, a mitochondrial antiviral signaling protein that activates NF-kappaB and IRF 3. Cell 122, 669-82 (2005). . .Kumar H, Kawai T, Kato H, Sato S, Takahashi K, Coban C, Yamamoto M, Uematsu S, Ishii KJ, Takeuchi O, Akira S. Essential role of IPS-1 in innate immune responses against RNA viruses.J Exp Med. 2006 Jul 10;203(7):1795-803. Epub 2006 Jun 19.; PMID 16474426, 16127453, 16125763, 16785313)
- MDA5-MAV COMPLEX (MDA-5 {active}:MAVs) [Mitochondria] => FADD [Cytoplasm] (.Cynthia L. Johnson and Michael Gale. CARD games between virus and host get a new player.Trends in Immunology Volume 27, Issue 1 , January 2006, Pages 1-4 . Silverman N, Maniatis T. NF-kappaB signaling pathways in mammalian and insect innate immunity. Genes Dev. 2001 Sep 15;15(18):2321-42. .Takahashi K, Kawai T, Kumar H, Sato S, Yonehara S, Akira S. Roles of caspase-8 and caspase-10 in innate immune responses to double-stranded RNA. J Immunol. 2006 Apr 15;176(8):4520-4. .Takahashi K, Kawai T, Kumar H, Sato S, Yonehara S, Akira S. Roles of caspase-8 and caspase-10 in innate immune responses to double-stranded RNA. J Immunol. 2006 Apr 15;176(8):4520-4.; PMID 16309964, 11562344, 16585540)
- TLR3 [Endosome] => TLR3 {phosphorylated} [Endosome] (TLR3 is phophorylated at two specific tyrosine residues at the c terminal. Sarkar, S. N. et al. Novel roles of TLR3 tyrosine phosphorylation and PI3 kinase in double-stranded RNA signaling. Nat Struct Mol Biol 11, 1060-7 (2004).; PMID 15502848)
- TLR3 [Endosome] + RIP1 {ubiquitinated, active} [Endosome] + TRIF [Endosome] => TLR3-RIP1-TRIF-TRAF6 (TRIF:RIP1 {ubiquitinated}:TLR3) [Endosome] (inhibited by RIP3 [Cytoplasm]; . Meylan E, Burns K,Hofmann K, Blancheteau V,Martinon F,Kelliher M,Tschopp J.RIP1 is an essential mediator of Toll-like receptor 3-induced NF-kappa B activation.Nat Immunol. 2004 May;5(5):472-4 . Oshiumi H, Matsumoto M, Funami K, Akazawa T, Seya T.TICAM-1, an adaptor molecule that participates in Toll-like receptor 3-mediated interferon-beta induction.Nat Immunol. 2003 Feb;4(2):161-7. Epub 2003 Jan 21. . Yamamoto M, Sato S, Mori K, Hoshino K, Takeuchi O, Takeda K, Akira S. A novel Toll/IL-1 receptor domain-containing adapter that preferentially activates the IFN-beta promoter in the Toll-like receptor signaling.Nat Immunol. 2003 Feb;4(2):105-6 . Meylan E, Burns K,Hofmann K, Blancheteau V,Martinon F,Kelliher M,Tschopp J.RIP1 is an essential mediator of Toll-like receptor 3-induced NF-kappa B activation.Nat Immunol. 2004 May;5(5):472-4 . Meylan E, Burns K,Hofmann K, Blancheteau V,Martinon F,Kelliher M,Tschopp J.RIP1 is an essential mediator of Toll-like receptor 3-induced NF-kappa B activation.Nat Immunol. 2004 May;5(5):472-4 . Meylan E, Burns K,Hofmann K, Blancheteau V,Martinon F,Kelliher M,Tschopp J.RIP1 is an essential mediator of Toll-like receptor 3-induced NF-kappa B activation.Nat Immunol. 2004 May;5(5):472-4; PMID 15064760, 12539043, 12471095)
- PI3K [Cytoplasm] + TLR3 {phosphorylated} [Endosome] + TRIF [Cytoplasm] => TLR3p-TRIF-PI3K (PI3K:TRIF:TLR3 {phosphorylated}) [Endosome] (association; Sarkar, S. N. et al. Novel roles of TLR3 tyrosine phosphorylation and PI3 kinase in double-stranded RNA signaling. Nat Struct Mol Biol 11, 1060-7 (2004). .Aksoy E,Vanden Berghe W, Detienne S,Amraoui Z,Fitzgerald KA,Haegeman G,Goldman M,Willems F. Inhibition of phosphoinositide 3-kinase enhances TRIF-dependent NF-kappa B activation and IFN-beta synthesis downstream of Toll-like receptor 3 and 4.Eur J Immunol. 2005 Jul;35(7):2200-9.; PMID 15502848, 15940673)
- AKT [Cytoplasm] => AKT {phosphorylated} [Cytoplasm] (catalysed by TLR3p-TRIF-PI3K (PI3K:TRIF:TLR3 {phosphorylated}) [Endosome]; .Sarkar SN, Peters KL, Elco CP, Sakamoto S, Pal S, Sen GC. Novel roles of TLR3 tyrosine phosphorylation and PI3 kinase in double-stranded RNA signaling.Nat Struct Mol Biol. 2004 Nov;11(11):1060-7.; PMID 15502848)
- Curdlan => Dectin-1 {active} [Cytoplasm]
- Dectin-1 {active} [Cytoplasm] => Syk [Cytoplasm] (Gringhuis SI, den Dunnen J, Litjens M, van der Vlist M, Wevers B, Bruijns SC, Geijtenbeek TB.Dectin-1 directs T helper cell differentiation by controlling noncanonical NF-kappaB activation through Raf-1 and Syk Nat Immunol. 2009 Feb;10(2):203-13. Epub 2009 Jan 4.; PMID 19122653)
- Dectin-1 {active} [Cytoplasm] => Src [Cytoplasm] (Gringhuis SI, den Dunnen J, Litjens M, van der Vlist M, Wevers B, Bruijns SC, Geijtenbeek TB.Dectin-1 directs T helper cell differentiation by controlling noncanonical NF-kappaB activation through Raf-1 and Syk Nat Immunol. 2009 Feb;10(2):203-13. Epub 2009 Jan 4.; PMID 19122653)
- Syk [Cytoplasm] => Bcl10-CARD9 (MALT1:CARD9:Bcl-10) [Cytoplasm] (Gringhuis SI, den Dunnen J, Litjens M, van der Vlist M, Wevers B, Bruijns SC, Geijtenbeek TB.Dectin-1 directs T helper cell differentiation by controlling noncanonical NF-kappaB activation through Raf-1 and Syk Nat Immunol. 2009 Feb;10(2):203-13. Epub 2009 Jan 4.; PMID 19122653)
- Syk [Cytoplasm] => MEK2 [Cytoplasm] (uncertain step; Gringhuis SI, den Dunnen J, Litjens M, van der Vlist M, Wevers B, Bruijns SC, Geijtenbeek TB.Dectin-1 directs T helper cell differentiation by controlling noncanonical NF-kappaB activation through Raf-1 and Syk Nat Immunol. 2009 Feb;10(2):203-13. Epub 2009 Jan 4.; PMID 19122653)
- Syk [Cytoplasm] => p38 [Cytoplasm] (uncertain step; Gringhuis SI, den Dunnen J, Litjens M, van der Vlist M, Wevers B, Bruijns SC, Geijtenbeek TB.Dectin-1 directs T helper cell differentiation by controlling noncanonical NF-kappaB activation through Raf-1 and Syk Nat Immunol. 2009 Feb;10(2):203-13. Epub 2009 Jan 4.; PMID 19122653)
- Bcl10-CARD9 (MALT1:CARD9:Bcl-10) [Cytoplasm] => IKK1p-IKK2-NEMO COMPLEX (IKK1:IKK2 {phosphorylated}:NEMO {ubiquitinated}) [Cytoplasm] (Gringhuis SI, den Dunnen J, Litjens M, van der Vlist M, Wevers B, Bruijns SC, Geijtenbeek TB.Dectin-1 directs T helper cell differentiation by controlling noncanonical NF-kappaB activation through Raf-1 and Syk Nat Immunol. 2009 Feb;10(2):203-13. Epub 2009 Jan 4.; PMID 19122653)
- Src [Cytoplasm] => Raf-1 [Cytoplasm] (Gringhuis SI, den Dunnen J, Litjens M, van der Vlist M, Wevers B, Bruijns SC, Geijtenbeek TB.Dectin-1 directs T helper cell differentiation by controlling noncanonical NF-kappaB activation through Raf-1 and Syk Nat Immunol. 2009 Feb;10(2):203-13. Epub 2009 Jan 4.; PMID 19122653)
- Raf-1 [Cytoplasm] => NFKB/IKB complex (IKB {phosphorylated}:2xNFKB(p65-p50dimer)) [Cytoplasm] (uncertain step; Gringhuis SI, den Dunnen J, Litjens M, van der Vlist M, Wevers B, Bruijns SC, Geijtenbeek TB.Dectin-1 directs T helper cell differentiation by controlling noncanonical NF-kappaB activation through Raf-1 and Syk Nat Immunol. 2009 Feb;10(2):203-13. Epub 2009 Jan 4.; PMID 19122653)
- TNFalpha => A20 [Cytoplasm] (. Wertz IE, O'Rourke KM, Zhou H, Eby M, Aravind L, Seshagiri S, Wu P, Wiesmann C, Baker R, Boone DL, Ma A, Koonin EV, Dixit VM. De-ubiquitination and ubiquitin ligase domains of A20 downregulate NF-kappaB signalling. Nature. 2004 Aug 5;430(7000):694-9. Epub 2004 Jul 18.; PMID 15258597)
- TNFalpha => TNFR1 [Cytoplasm] (. Shu HB, Takeuchi M, Goeddel DV. The tumor necrosis factor receptor 2 signal transducers TRAF2 and c-IAP1 are components of the tumor necrosis factor receptor 1 signaling complex. Proc Natl Acad Sci U S A. 1996 Nov 26;93(24):13973-8. .Hsu H, Shu HB, Pan MG, Goeddel DV. TRADD-TRAF2 and TRADD-FADD interactions define two distinct TNF receptor 1 signal transduction pathways.Cell. 1996 Jan 26;84(2):299-308. . Kelliher MA, Grimm S, Ishida Y, Kuo F, Stanger BZ, Leder P.The death domain kinase RIP mediates the TNF-induced NF-kappaB signal.Immunity. 1998 Mar;8(3):297-303.; PMID 8943045, 8565075, 9529147)
- RIP1 {ubiquitinated, active} [Endosome] => RIP1 {active} [Cytoplasm] (catalysed by A20 [Cytoplasm]; . Wertz IE, O'Rourke KM, Zhou H, Eby M, Aravind L, Seshagiri S, Wu P, Wiesmann C, Baker R, Boone DL, Ma A, Koonin EV, Dixit VM. De-ubiquitination and ubiquitin ligase domains of A20 downregulate NF-kappaB signalling. Nature. 2004 Aug 5;430(7000):694-9. Epub 2004 Jul 18.; PMID 15258597)
- RIP1 {active} [Cytoplasm] => (degraded) (catalysed by A20 [Cytoplasm]; . Wertz IE, O'Rourke KM, Zhou H, Eby M, Aravind L, Seshagiri S, Wu P, Wiesmann C, Baker R, Boone DL, Ma A, Koonin EV, Dixit VM. De-ubiquitination and ubiquitin ligase domains of A20 downregulate NF-kappaB signalling. Nature. 2004 Aug 5;430(7000):694-9. Epub 2004 Jul 18.; PMID 15258597)
- TRIF [Cytoplasm] => (degraded) (catalysed by A20 [Cytoplasm]; Wang YY, Li L, Han KJ, Zhai Z, Shu HB A20 is a potent inhibitor of TLR3- and Sendai virus-induced activation of NF-kappaB and ISRE and IFN-beta promoter. FEBS Lett. 2004 Oct 8;576(1-2):86-90 Lin R, Yang L, Nakhaei P, Sun Q, Sharif-Askari E, Julkunen I, Hiscott J. Negative regulation of the retinoic acid-inducible gene I-induced antiviral state by the ubiquitin-editing protein A20. J Biol Chem. 2006 Jan 27;281(4):2095-103; PMID 15474016, 16306043)
- TNFR1 [Cytoplasm] + cIAP1/2 [Cytoplasm] + TRAF2 [Cytoplasm] + RIP1 {ubiquitinated} [Cytoplasm] => TNFalpha-TRAF2-TNFR1-TRADD-RIP1-cIAP1/2 complex (TNFalpha:TNFR1:TRAF2:TRADD:cIAP1/2:RIP-1 {ubiquitinated}) [Cytoplasm] (.Hong-Bing Shu, Masahiro Takeuchi, and David V. Goeddel.The tumor necrosis factor receptor 2 signal transducers TRAF2 and c-IAP1 are components of the tumor necrosis factor receptor 1 signaling complex. Proc. Natl. Acad. Sci. USA Vol. 93, pp. 13973-13978, November 1996. . Kelliher MA, Grimm S, Ishida Y, Kuo F, Stanger BZ, Leder P.The death domain kinase RIP mediates the TNF-induced NF-kappaB signal.Immunity. 1998 Mar;8(3):297-303.; PMID 8943045, 9529147)
- TNFalpha-TRAF2-TNFR1-TRADD-RIP1-cIAP1/2 complex (TNFalpha:TNFR1:TRAF2:TRADD:cIAP1/2:RIP-1 {ubiquitinated}) [Cytoplasm] => TNF-cIAP1/2-RIP1-TRAF2 complex (TRADD:TRAF2:RIP1 {ubiquitinated}:TNFalpha:cIAP1/2) [Cytoplasm] (.Hong-Bing Shu, Masahiro Takeuchi, and David V. Goeddel.The tumor necrosis factor receptor 2 signal transducers TRAF2 and c-IAP1 are components of the tumor necrosis factor receptor 1 signaling complex. Proc. Natl. Acad. Sci. USA Vol. 93, pp. 13973-13978, November 1996. . Kelliher MA, Grimm S, Ishida Y, Kuo F, Stanger BZ, Leder P.The death domain kinase RIP mediates the TNF-induced NF-kappaB signal.Immunity. 1998 Mar;8(3):297-303.; PMID 8943045, 9529147)
- TNF-cIAP1/2-RIP1-TRAF2 complex (TRADD:TRAF2:RIP1 {ubiquitinated}:TNFalpha:cIAP1/2) [Cytoplasm] => MEKK1 [Cytoplasm] (. Xia Y, Wu Z, Su B, Murray B, Karin M.JNKK1 organizes a MAP kinase module through specific and sequential interactions with upstream and downstream components mediated by its amino-terminal extension.Genes Dev. 1998 Nov 1;12(21):3369-81. . Regnier CH, Song HY, Gao X, Goeddel DV, Cao ZD, Rothe MTitle: Identification and characterization of an I kappa B kinase.CELL 90 (2): 373-383 JUL 25 1997 .Liu ZG, Hsu H, Goeddel DV, Karin M.Dissection of TNF receptor 1 effector functions: JNK activation is not linked to apoptosis while NF-kappaB activation prevents cell death. Cell. 1996 Nov 1;87(3):565-76.; PMID 9808624, 9244310, 8898208)
- TNF-cIAP1/2-RIP1-TRAF2 complex (TRADD:TRAF2:RIP1 {ubiquitinated}:TNFalpha:cIAP1/2) [Cytoplasm] => NIK [Cytoplasm] (. IkappaB kinase-beta: NF-kappaB activation and complex formation with IkappaB kinase-alpha and NIK.Woronicz JD, Gao X, Cao Z, Rothe M, Goeddel DV. Science. 1997 Oct 31;278(5339):818-9. . Regnier CH, Song HY, Gao X, Goeddel DV, Cao ZD, Rothe MTitle: Identification and characterization of an I kappa B kinase.CELL 90 (2): 373-383 JUL 25 1997 .Ling L, Cao Z, Goeddel DV.NF-kappaB-inducing kinase activates IKK-alpha by phosphorylation of Ser-176.Proc Natl Acad Sci U S A. 1998 Mar 31;95(7):3792-7.; PMID 9346485, 9244310, 9520446)
- TNF-cIAP1/2-RIP1-TRAF2 complex (TRADD:TRAF2:RIP1 {ubiquitinated}:TNFalpha:cIAP1/2) [Cytoplasm] => TAK1-TAB1-TAB2 complex (TAB1:TAB2:TAK1 {phosphorylated}:TRAF6) {active} [Cytoplasm] (.Blonska M, Shambharkar PB, Kobayashi M, Zhang D, Sakurai H, Su B, Lin X. TAK1 is recruited to the tumor necrosis factor-alpha (TNF-alpha) receptor 1 complex in a receptor-interacting protein (RIP)-dependent manner and cooperates with MEKK3 leading to NF-kappaB activation. J Biol Chem. 2005 Dec 30;280(52):43056-63.; PMID 16260783)
- TAK1-TAB1-TAB2 complex (TAB1:TAB2:TAK1 {phosphorylated}:TRAF6) {active} [Cytoplasm] + Uev1A [Cytoplasm] + UBC13 [Cytoplasm] + Ubiquitin [Cytoplasm] => TRAF6 {ubiquitinated, active} [Cytoplasm] (. Wertz IE, O'Rourke KM, Zhou H, Eby M, Aravind L, Seshagiri S, Wu P, Wiesmann C, Baker R, Boone DL, Ma A, Koonin EV, Dixit VM. De-ubiquitination and ubiquitin ligase domains of A20 downregulate NF-kappaB signalling. Nature. 2004 Aug 5;430(7000):694-9. Epub 2004 Jul 18. . Chen Wang1,2, Li Deng1,2, Mei Hong1, Giridhar R. Akkaraju1, Jun-ichiro Inoue3 and Zhijian J. Chen. TAK1 is a ubiquitin-dependent kinase of MKK and IKK. Nature 412, 346-351 (19 July 2001) . Takaesu, G. et al. TAB2, a novel adaptor protein, mediates activation of TAK1 MAPKKK by linking TAK1 to TRAF6 in the IL-1 signal transduction pathway. Mol. Cell 5, 649-658 (2000) .Deng, L. et al. Activation of the IkappaB kinase complex requires a dimeric ubiquitin conjugating enzyme complex and a unique polyubiquitin chain. Cell 103, 351-361 (2000).; PMID 15258597, 11460167, 10882101, 11057907)
- TLR9 [Endosome] + MYD88 [Cytoplasm] + IRAK1 [Cytoplasm] + IRAK4 [Cytoplasm] => TLR9 -MYD88-IRAK4-IRAK1 complex (MYD88:IRAK4:IRAK1:TLR9) [Endosome] (Wagner H. The immunobiology of the TLR9 subfamily. Trends Immunol. 2004 Jul;25(7):381-6. Alexopoulou L, Holt AC, Medzhitov R, Flavell RA. Recognition of double-stranded RNA and activation of NF-kappaB by Toll-like receptor 3. Nature. 2001 Oct 18;413(6857):732-8.; PMID 15207506, 11607032)
- TLR9 -MYD88-IRAK4-IRAK1 complex (MYD88:IRAK4:IRAK1:TLR9) [Endosome] => IRAK1 {phosphorylated} [Cytoplasm] (Wagner H. The immunobiology of the TLR9 subfamily. Trends Immunol. 2004 Jul;25(7):381-6. Alexopoulou L, Holt AC, Medzhitov R, Flavell RA. Recognition of double-stranded RNA and activation of NF-kappaB by Toll-like receptor 3. Nature. 2001 Oct 18;413(6857):732-8.; PMID 15207506, 11607032)
- ssRNA [Cytoplasm] => TLR7 [Endosome] (. Diebold, S.S. et al . 2004. Innate antiviral responses by means of TLR7-mediated recognition of single-stranded RNA. Science 303 : 1529–1531. Links . Heil, F. et al . 2004. Species-specific recognition of single-stranded RNA via toll-like receptor 7 and 8. Science 303 : 1526–1529. Links . Hornung, V. et al . 2005. Sequence-specific potent induction of IFN-alpha by short interfering RNA in plasmacytoid dendritic cells through TLR7. Nat. Med. 11 : 263–270; PMID 14976261, 14976262, 15723075)
- TLR7 [Endosome] => TLR7-MYD88, IRAK1,IRAK4 COMPLEX (TLR7:TAB2:MYD88:IRAK4:IRAK1) [Endosome] (. Diebold, S.S. et al . 2004. Innate antiviral responses by means of TLR7-mediated recognition of single-stranded RNA. Science 303 : 1529–1531. Links . Heil, F. et al . 2004. Species-specific recognition of single-stranded RNA via toll-like receptor 7 and 8. Science 303 : 1526–1529. Links . Hornung, V. et al . 2005. Sequence-specific potent induction of IFN-alpha by short interfering RNA in plasmacytoid dendritic cells through TLR7. Nat. Med. 11 : 263–270; PMID 14976261, 14976262, 15723075)
- TLR7-MYD88, IRAK1,IRAK4 COMPLEX (TLR7:TAB2:MYD88:IRAK4:IRAK1) [Endosome] => IRAK1 {phosphorylated} [Cytoplasm]
- TNFalpha [Cytoplasm] => TNFR1-TNF-TRAF2-TRADD (TNFalpha:TNFR1:TRAF2:TRADD) [Cytoplasm]
- TNFR1-TNF-TRAF2-TRADD (TNFalpha:TNFR1:TRAF2:TRADD) [Cytoplasm] => TANK-TBK1-IKKE complex (TANK:IKKE:TBK1) {active} [Cytoplasm] (.Nomura F, Kawai T, Nakanishi K, Akira S.NF-kappaB activation through IKK-i-dependent I-TRAF/TANK phosphorylation. Genes Cells. 2000 Mar;5(3):191-202 .Cheng G, Baltimore D.TANK, a co-inducer with TRAF2 of TNF- and CD 40L-mediated NF-kappaB activation. Genes Dev. 1996 Apr 15;10(8):963-73 Pomerantz JL, Baltimore D.NF-kappaB activation by a signaling complex containing TRAF2, TANK and TBK1, a novel IKK-related kinase.EMBO J. 1999 Dec 1;18(23):6694-704.; PMID 10759890, 8608943, 10581243)
- CpG-DNA motifs [Cytoplasm] => TLR9 [Endosome] (Wagner H. The immunobiology of the TLR9 subfamily. Trends Immunol. 2004 Jul;25(7):381-6. Konno H, Yamamoto T, Yamazaki K, Gohda J, Akiyama T, Semba K, Goto H, Kato A, Yujiri T, Imai T, Kawaguchi Y, Su B, Takeuchi O, Akira S, Tsunetsugu-Yokota Y, Inoue J. TRAF6 establishes innate immune responses by activating NF-kappaB and IRF7 upon sensing cytosolic viral RNA and DNA.PLoS One. 2009 May 25;4(5):e5674.; PMID 15207506, 19479062)
- TLR3 [Endosome] + TRAF3 [Cytoplasm] + TRIF [Cytoplasm] => TRIF:TLR3 {phosphorylated} [Endosome] (Beichu Guo and Genhong ChengModulation of the Interferon Antiviral Response by the TBK1/IKKi Adaptor Protein TANK. J. Biol. Chem., Vol. 282, Issue 16, 11817-11826, April 20, 2007; PMID 17327220)
- TLR8 [Endosome] + MYD88 [Endosome] + IRAK4 [Endosome] + IRAK1 [Endosome] => TLR8 -MYD88-IRAK4-IRAK1 complex (MYD88:TLR8:IRAK1:IRAK4) [Endosome] (.Qin J, Yao J, Cui G, Xiao H, Kim TW, Fraczek J, Wightman P, Sato S, Akira S, Puel A, Casanova JL, Su B, Li X.TLR8-mediated NF-kappaB and JNK activation are TAK1-independent and MEKK3-dependent.J Biol Chem. 2006 Jul 28;281(30):21013-21. Epub 2006 May 31.; PMID 16737960)
- TLR8 -MYD88-IRAK4-IRAK1 complex (MYD88:TLR8:IRAK1:IRAK4) [Endosome] => IRAK1 {phosphorylated} [Cytoplasm] (inhibited by IRAK-M [Cytoplasm]; .Kobayashi K, Hernandez LD, Galan JE, Janeway CA Jr, Medzhitov R, Flavell RA.IRAK-M is a negative regulator of Toll-like receptor signaling. Cell. 2002 Jul 26;110(2):191-202. .Qin J, Yao J, Cui G, Xiao H, Kim TW, Fraczek J, Wightman P, Sato S, Akira S, Puel A, Casanova JL, Su B, Li X.TLR8-mediated NF-kappaB and JNK activation are TAK1-independent and MEKK3-dependent.J Biol Chem. 2006 Jul 28;281(30):21013-21. Epub 2006 May 31.; PMID 12150927, 16737960)
- NOD1 [Cytoplasm] => RICK [Cytoplasm] (. J.H. Park, Y.G. Kim, C. McDonald, T.D. Kanneganti, M. Hasegawa, M. Body-Malapel, N. Inohara and G. Nuñez, RICK/RIP2 mediates innate immune responses induced through Nod1 and Nod2 but not TLRs, J Immunol 178 (2007), pp. 2380–2386. . J. da Silva Correia, Y. Miranda, N. Leonard, J. Hsu and R.J. Ulevitch, Regulation of Nod1-mediated signaling pathways, Cell Death Differ 14 (2007), pp. 830–839. . Hasegawa M, Fujimoto Y, Lucas PC, Nakano H, Fukase K, Núñez G, Inohara N.A. critical role of RICK/RIP2 polyubiquitination in Nod-induced NF-kappaB activation. EMBO J. 2008 Jan 23;27(2):373-83. Epub 2007 Dec 13.; PMID 17277144, 17186025, 18079694)
- NOD1 [Cytoplasm] => CARD9 [Cytoplasm] (. J.H. Park, Y.G. Kim, C. McDonald, T.D. Kanneganti, M. Hasegawa, M. Body-Malapel, N. Inohara and G. Nuñez, RICK/RIP2 mediates innate immune responses induced through Nod1 and Nod2 but not TLRs, J Immunol 178 (2007), pp. 2380–2386. . J. da Silva Correia, Y. Miranda, N. Leonard, J. Hsu and R.J. Ulevitch, Regulation of Nod1-mediated signaling pathways, Cell Death Differ 14 (2007), pp. 830–839. . Hasegawa M, Fujimoto Y, Lucas PC, Nakano H, Fukase K, Núñez G, Inohara N.A. critical role of RICK/RIP2 polyubiquitination in Nod-induced NF-kappaB activation. EMBO J. 2008 Jan 23;27(2):373-83. Epub 2007 Dec 13.; PMID 17277144, 17186025, 18079694)
- RICK [Cytoplasm] => TAK1 {phosphorylated, active} [Cytoplasm] (. J.H. Park, Y.G. Kim, C. McDonald, T.D. Kanneganti, M. Hasegawa, M. Body-Malapel, N. Inohara and G. Nuñez, RICK/RIP2 mediates innate immune responses induced through Nod1 and Nod2 but not TLRs, J Immunol 178 (2007), pp. 2380–2386. . J. da Silva Correia, Y. Miranda, N. Leonard, J. Hsu and R.J. Ulevitch, Regulation of Nod1-mediated signaling pathways, Cell Death Differ 14 (2007), pp. 830–839. . Hasegawa M, Fujimoto Y, Lucas PC, Nakano H, Fukase K, Núñez G, Inohara N.A. critical role of RICK/RIP2 polyubiquitination in Nod-induced NF-kappaB activation. EMBO J. 2008 Jan 23;27(2):373-83. Epub 2007 Dec 13.; PMID 17277144, 17186025, 18079694)
- RICK [Cytoplasm] => TAK1 {phosphorylated, active} [Cytoplasm] (uncertain step; . J.H. Park, Y.G. Kim, C. McDonald, T.D. Kanneganti, M. Hasegawa, M. Body-Malapel, N. Inohara and G. Nuñez, RICK/RIP2 mediates innate immune responses induced through Nod1 and Nod2 but not TLRs, J Immunol 178 (2007), pp. 2380–2386. . J. da Silva Correia, Y. Miranda, N. Leonard, J. Hsu and R.J. Ulevitch, Regulation of Nod1-mediated signaling pathways, Cell Death Differ 14 (2007), pp. 830–839. . Hasegawa M, Fujimoto Y, Lucas PC, Nakano H, Fukase K, Núñez G, Inohara N.A. critical role of RICK/RIP2 polyubiquitination in Nod-induced NF-kappaB activation. EMBO J. 2008 Jan 23;27(2):373-83. Epub 2007 Dec 13.; PMID 17277144, 17186025, 18079694)
- CARD9 [Cytoplasm] => NFKB/IKB complex (IKB {phosphorylated}:2xNFKB(p65-p50dimer)) [Cytoplasm] (uncertain step; . J.H. Park, Y.G. Kim, C. McDonald, T.D. Kanneganti, M. Hasegawa, M. Body-Malapel, N. Inohara and G. Nuñez, RICK/RIP2 mediates innate immune responses induced through Nod1 and Nod2 but not TLRs, J Immunol 178 (2007), pp. 2380–2386. . J. da Silva Correia, Y. Miranda, N. Leonard, J. Hsu and R.J. Ulevitch, Regulation of Nod1-mediated signaling pathways, Cell Death Differ 14 (2007), pp. 830–839. . Hasegawa M, Fujimoto Y, Lucas PC, Nakano H, Fukase K, Núñez G, Inohara N.A. critical role of RICK/RIP2 polyubiquitination in Nod-induced NF-kappaB activation. EMBO J. 2008 Jan 23;27(2):373-83. Epub 2007 Dec 13.; PMID 17277144, 17186025, 18079694)
- CARD9 [Cytoplasm] => TAK1 {phosphorylated, active} [Cytoplasm] (uncertain step; . J.H. Park, Y.G. Kim, C. McDonald, T.D. Kanneganti, M. Hasegawa, M. Body-Malapel, N. Inohara and G. Nuñez, RICK/RIP2 mediates innate immune responses induced through Nod1 and Nod2 but not TLRs, J Immunol 178 (2007), pp. 2380–2386. . J. da Silva Correia, Y. Miranda, N. Leonard, J. Hsu and R.J. Ulevitch, Regulation of Nod1-mediated signaling pathways, Cell Death Differ 14 (2007), pp. 830–839. . Hasegawa M, Fujimoto Y, Lucas PC, Nakano H, Fukase K, Núñez G, Inohara N.A. critical role of RICK/RIP2 polyubiquitination in Nod-induced NF-kappaB activation. EMBO J. 2008 Jan 23;27(2):373-83. Epub 2007 Dec 13.; PMID 17277144, 17186025, 18079694)
- CARD9 [Cytoplasm] => 2xNFKB(p65-p50dimer) {active} [Cytoplasm] (uncertain step; . J.H. Park, Y.G. Kim, C. McDonald, T.D. Kanneganti, M. Hasegawa, M. Body-Malapel, N. Inohara and G. Nuñez, RICK/RIP2 mediates innate immune responses induced through Nod1 and Nod2 but not TLRs, J Immunol 178 (2007), pp. 2380–2386. . J. da Silva Correia, Y. Miranda, N. Leonard, J. Hsu and R.J. Ulevitch, Regulation of Nod1-mediated signaling pathways, Cell Death Differ 14 (2007), pp. 830–839. . Hasegawa M, Fujimoto Y, Lucas PC, Nakano H, Fukase K, Núñez G, Inohara N.A. critical role of RICK/RIP2 polyubiquitination in Nod-induced NF-kappaB activation. EMBO J. 2008 Jan 23;27(2):373-83. Epub 2007 Dec 13.; PMID 17277144, 17186025, 18079694)
- NOD2 [Cytoplasm] => CARD9 [Cytoplasm] (. J.H. Park, Y.G. Kim, C. McDonald, T.D. Kanneganti, M. Hasegawa, M. Body-Malapel, N. Inohara and G. Nuñez, RICK/RIP2 mediates innate immune responses induced through Nod1 and Nod2 but not TLRs, J Immunol 178 (2007), pp. 2380–2386. . J. da Silva Correia, Y. Miranda, N. Leonard, J. Hsu and R.J. Ulevitch, Regulation of Nod1-mediated signaling pathways, Cell Death Differ 14 (2007), pp. 830–839. . Hasegawa M, Fujimoto Y, Lucas PC, Nakano H, Fukase K, Núñez G, Inohara N.A. critical role of RICK/RIP2 polyubiquitination in Nod-induced NF-kappaB activation. EMBO J. 2008 Jan 23;27(2):373-83. Epub 2007 Dec 13.; PMID 17277144, 17186025, 18079694)
- NOD2 [Cytoplasm] => RICK [Cytoplasm] (. J.H. Park, Y.G. Kim, C. McDonald, T.D. Kanneganti, M. Hasegawa, M. Body-Malapel, N. Inohara and G. Nuñez, RICK/RIP2 mediates innate immune responses induced through Nod1 and Nod2 but not TLRs, J Immunol 178 (2007), pp. 2380–2386. . J. da Silva Correia, Y. Miranda, N. Leonard, J. Hsu and R.J. Ulevitch, Regulation of Nod1-mediated signaling pathways, Cell Death Differ 14 (2007), pp. 830–839. . Hasegawa M, Fujimoto Y, Lucas PC, Nakano H, Fukase K, Núñez G, Inohara N.A. critical role of RICK/RIP2 polyubiquitination in Nod-induced NF-kappaB activation. EMBO J. 2008 Jan 23;27(2):373-83. Epub 2007 Dec 13.; PMID 17277144, 17186025, 18079694)
- TLR3 [Endosome] + TRIF [Endosome] => TRIF:TAB1:TLR3 {phosphorylated, active} [Endosome] (TLR3 is phophorylated at two specific tyrosine residues at the c terminal.TAK1-TAB1-TAB2 is a preformed complex, which is recruited by TRAF6 to TLR3-TRIF complex on the membrane. References: . Oshiumi H, Matsumoto M, Funami K, Akazawa T, Seya T.TICAM-1, an adaptor molecule that participates in Toll-like receptor 3-mediated interferon-beta induction.Nat Immunol. 2003 Feb;4(2):161-7. Epub 2003 Jan 21. Yamamoto, M. et al. Role of adaptor TRIF in the MyD88-independent toll-like receptor signaling pathway. Science 301, 640-3 (2003). Jiang, Z., Mak, T. W., Sen, G. & Li, X. Toll-like receptor 3-mediated activation of NF-kappaB and IRF3 diverges at Toll-IL-1 receptor domain-containing adapter inducing IFN-beta. Proc Natl Acad Sci U S A 101, 3533-8 (2004). Jiang, Z. et al. Poly(I-C)-induced Toll-like receptor 3 (TLR3)-mediated activation of NFkappa B and MAP kinase is through an interleukin-1 receptor-associated kinase (IRAK)-independent pathway employing the signaling components TLR3-TRAF6-TAK1-TAB2-PKR. J Biol Chem 278, 16713-9 (2003).; PMID 12539043, 12855817, 14982987, 12609980)
- IRF2 [Nucleus] inhibits IFNB mRNA [Nucleus] (. Honda K, Mizutani T, Taniguchi T. Negative regulation of IFN-alpha/beta signaling by IFN regulatory factor 2 for homeostatic development of dendritic cells. Proc Natl Acad Sci U S A. 2004 Feb 24;101(8):2416-21.; PMID 14983024)

Genes: TLR7, TICAM1, MALT1, LY96, TAB1, TAB2, TNFRSF1A, TLR4, IKBKE, TBK1, IFNAR1, IFNAR2, STAT2, STAT1, TRAF2, TRADD, IRF3, BIRC2, CHUK, TANK, FADD, PLK3, MYD88, TIRAP, TICAM2, TLR3, TLR1, TLR2, TLR6, IRAK4, TLR5, IRAK1, IKBKB, IKBKG, IRF9, NFKB1, IRF7, CARD9, IFIH1, ATF2, TLR8, TLR9, TRAF6, IFNGR1, IFNGR2, RIGI, TRAF3, CCL5, CXCL10, IFNB1, IL6, CXCL8, SMOC1, SOCS1, SOCS3, AKT1, JUN, CASP10, CASP8, CD40, MAPK3, MAPK1, IRAK3, IRF2, JAK1, MAPK8, DHX58, MAPK7, MAP2K1, MAP2K2, MAP3K1, MAP3K3, MAP2K3, MAP2K4, MAP2K6, NLRX1, NOD1, NOD2, PIN1, PTPA, RIPK2, RNF125, RAF1, SIKE1, MAP3K8, TRIM25, TYK2, UBE2N, CD40LG, IFNG, JAK2, OTUD5

Small molecules and drugs: 2'5' Oligoadenylates

Outcomes and processes: Apoptosis